MNXR186928: reaction in the MetaNetX namespace

Reaction: cycloartenol (MNXM1364405) + 2 FERROCYTOCHROME-B5 (MNXM726613) + O2 (MNXM735438) = 30-hydroxycycloartenol (MNXM484573) + 2 FERRICYTOCHROME-B5 (MNXM726595) + H2O (WATER)
Not balanced or not checked.
Compounds:
- cycloartenol (MNXM1364405; chebi:17030), C30H50O, charge 0, SMILES CC(C)=CCC[C@@H](C)[C@H]1CC[C@@]2(C)[C@@H]3CC[C@H]4C(C)(C)[C@@H](O)CC[C@@]45C[C@@]35CC[C@]12C
- FERROCYTOCHROME-B5 (MNXM726613; seedM:cpd27031), C34H30FeN4O4*, charge -2, SMILES [*][Fe-2]123N4C5=CC6=C(C=C)C(C)=C(C=C7C(C)=C(CCC(=O)[O-])C(=[N+]71)[CH+]C1=C(CCC(=O)[O-])C(C)=C(C=C4C(C=C)=C5C)N12)N63
- O2 (MNXM735438; chebi:15379), O2, charge 0, SMILES O=O
- 30-hydroxycycloartenol (MNXM484573; seedM:cpd23637), C30H50O2, charge 0, SMILES CC(C)=CCC[C@@H](C)[C@H]1CC[C@@]2(C)[C@@H]3CC[C@@H]4C5(CC[C@H](O)[C@@]4(C)CO)CC35CC[C@]12C
- FERRICYTOCHROME-B5 (MNXM726595; seedM:cpd27029), C34H30FeN4O4*, charge -1, SMILES [*][Fe-]123N4C5=CC6=C(C=C)C(C)=C(C=C7C(C)=C(CCC(=O)[O-])C(=[N+]71)[CH+]C1=C(CCC(=O)[O-])C(C)=C(C=C4C(C=C)=C5C)N12)N63
- H2O (WATER; mnx:WATER), H2O, charge 0, SMILES [H]O[H]

The same reaction in each source database:
- ModelSEED rxn46533: O2 + 2 H+ + Cycloartenol + 2 FERROCYTOCHROME-B5 = H2O + 30-hydroxycycloartenol + 2 FERRICYTOCHROME-B5
